Curated chemical-gene interactions, Comparative Toxicogenomics Database
Organism: Rattus norvegicus

The compound results in decreased activity of protein:
- Mapk8 (PMID 11937779)

Interactions in context:
- the compound inhibits the reaction [Streptozocin results in decreased activity of CAT protein] (PMID 15957552)
- the compound affects the reaction [Amphetamine results in increased phosphorylation of MAPK1 protein] (PMID 15329393)
- the compound affects the reaction [Amphetamine results in increased phosphorylation of MAPK3 protein] (PMID 15329393)
- the compound promotes the reaction [ferrous sulfate results in increased expression of MMP13 protein] (PMID 27095094)
- the compound inhibits the reaction [ferrous sulfate results in increased expression of TIMP1 protein] (PMID 27095094)

Effects on cell and tissue processes:
- the compound inhibits the reaction [Calcium results in increased apoptotic process], in Hepatocytes, Cells, Cultured (PMID 11937779)
- the compound inhibits the reaction [Nicotine inhibits the reaction [Tunicamycin results in increased apoptotic process]], in PC12 Cells (PMID 15488331)
- the compound inhibits the reaction [Norepinephrine results in increased apoptotic process], in Heart Ventricles, Myocytes, Cardiac, Cells, Cultured (PMID 9751683)
- the compound promotes the reaction [ferrous sulfate results in increased apoptotic process], in Hepatic Stellate Cells, Cell Line, Transformed (PMID 27095094)
- the compound results in increased cardiac muscle contraction, in Heart (PMID 1703601)
- the compound results in decreased cell death, in Liver (PMID 1472086)
- the compound inhibits the reaction [ferrous sulfate results in increased cell population proliferation], in Hepatic Stellate Cells, Cell Line, Transformed (PMID 27095094)
- the compound results in decreased cell population proliferation, in Blood Vessels, Myocytes, Smooth Muscle (PMID 14764344)
- the compound inhibits the reaction [[[gold tetrachloride, acid results in increased abundance of Gold] which affects cellular calcium ion homeostasis] which results in increased uptake of and results in increased abundance of Calcium], in Basophils, Cell Line, Tumor (PMID 21376117)
- the compound affects glomerular filtration, in Urine (PMID 1590448)
- the compound inhibits the reaction [Norepinephrine results in decreased glomerular filtration], in Kidney (PMID 3968640)
- the compound affects gluconeogenesis, in Liver (PMID 9029676)
- the compound results in decreased gluconeogenesis, in Liver (PMID 10696821)
- the compound inhibits the reaction [hippuric acid results in decreased glucose metabolic process], in Kidney Cortex (PMID 1706104)
- the compound affects glycogen catabolic process, in Liver (PMID 9029676)
- the compound affects glycolytic process, in Liver (PMID 9029676)
- the compound inhibits the reaction [ferrous sulfate results in increased iron ion transport], in Hepatic Stellate Cells, Cell Line, Transformed (PMID 27095094)
- the compound inhibits the reaction [Silicon Dioxide results in increased positive regulation of cytosolic calcium ion concentration], in Pulmonary Artery, Myocytes, Smooth Muscle, Cells, Cultured (PMID 27939335)
- the compound affects regulation of blood pressure, in Femoral Vein (PMID 28741374)
- the compound results in decreased regulation of blood pressure, in Cardiovascular System (PMID 1971779, 3154672, 3488222)
- the compound results in decreased regulation of blood pressure, in Blood Vessels (PMID 2901472, 6890824)
- the compound affects regulation of heart rate, in Femoral Vein (PMID 28741374)
- the compound results in decreased regulation of heart rate, in Heart (PMID 3995715, 6890824)
- the compound results in decreased regulation of heart rate, in Cardiovascular System (PMID 3488222)
- the compound results in increased regulation of heart rate, in Heart (PMID 6890824)
- the compound results in increased renal sodium excretion, in Urine (PMID 2901472, 9249566)
- the compound inhibits the reaction [Streptozocin results in increased response to oxidative stress], in Kidney (PMID 15957552)
- Calcium affects the reaction [the compound results in decreased vasoconstriction], in Liver (PMID 10696821)
- the compound inhibits the reaction [Adenosine Triphosphate results in increased vasoconstriction], in Kidney, Arterioles (PMID 11788438)
- the compound inhibits the reaction [alpha,beta-methyleneadenosine 5'-triphosphate results in increased vasoconstriction], in Kidney, Arterioles (PMID 11788438)
- the compound inhibits the reaction [Dinoprost results in increased vasoconstriction], in Arteries (PMID 3488222)
- the compound inhibits the reaction [Norepinephrine results in increased vasoconstriction], in Kidney (PMID 3080585)
- the compound inhibits the reaction [Phenylephrine results in increased vasoconstriction], in Aorta, Thoracic (PMID 10201690)
- the compound inhibits the reaction [Phenylephrine results in increased vasoconstriction], in Aorta (PMID 28741374)
- the compound inhibits the reaction [Potassium Chloride results in increased vasoconstriction], in Arteries (PMID 3488222)
- the compound inhibits the reaction [Potassium Chloride results in increased vasoconstriction], in Aorta (PMID 28741374)
- the compound results in decreased vasoconstriction, in Liver (PMID 10696821)
- the compound results in decreased vasoconstriction, in Kidney, Arteries (PMID 9647448)
- the compound results in increased vasoconstriction, in Aorta, Thoracic (PMID 10201690)
- soybean oil, phospholipid emulsion affects the reaction [the compound inhibits the reaction [Potassium Chloride results in increased vasoconstriction]], in Aorta (PMID 28741374)
- the compound affects vasodilation, in Kidney, Blood Vessels (PMID 3154672)

Compound: Diltiazem (MeSH D004110)
